Ins2
Organism: Mus musculus
Protein name: Insulin-2

Ligands in cell-cell communication lists:
- Gpc4 (Glypican-4): listed by OmniPath ligrecextra; stimulation